MNXR182002: hexokinase

Reaction: H(+) + ATP + beta-D-fructopyranose = ADP + D-Allose 6-phosphate
Mass and charge balanced.
Compounds:
- H(+) (MNXM1; mnx:PROTON), H, charge 1, SMILES [H+]
- ATP (MNXM3; chebi:30616), C10H12N5O13P3, charge -4, SMILES NC1=NC=NC2=C1N=CN2[C@@H]1O[C@H](COP(=O)([O-])OP(=O)([O-])OP(=O)([O-])[O-])[C@@H](O)[C@H]1O
- beta-D-fructopyranose (MNXM43814; chebi:41005), C6H12O6, charge 0, SMILES OC[C@@]1(O)OC[C@@H](O)[C@@H](O)[C@@H]1O
- ADP (MNXM40333; chebi:456216), C10H12N5O10P2, charge -3, SMILES NC1=NC=NC2=C1N=CN2[C@@H]1O[C@H](COP(=O)([O-])OP(=O)([O-])[O-])[C@@H](O)[C@H]1O
- D-Allose 6-phosphate (MNXM729665; keggC:C02962), C6H13O9P, charge 0, SMILES O=P(O)(O)OC[C@H]1OC(O)[C@H](O)[C@H](O)[C@@H]1O
EC numbers: 2.7.1.1 (hexokinase)

The same reaction in each source database:
- ModelSEED rxn36737 (hexokinase; ATP-dependent hexokinase; ATP:D-hexose 6-phosphotransferase; HEXOKINASE-RXN.c.metaexp.CPD-10726_FRU1P; glucose ATP phosphotransferase; hexokinase (phosphorylating); hexokinase D; hexokinase type IV; hexokinase type IV glucokinase): ATP + beta-D-fructopyranose = ADP + H+ + D-Hexose 6-phosphate
- ModelSEED rxn36744 (hexokinase; ATP-dependent hexokinase; ATP:D-hexose 6-phosphotransferase; HEXOKINASE-RXN.d.metaexp.CPD-10726_FRU1P; glucose ATP phosphotransferase; hexokinase (phosphorylating); hexokinase D; hexokinase type IV; hexokinase type IV glucokinase): ATP + beta-D-fructopyranose = ADP + H+ + D-Hexose 6-phosphate
